Curated chemical-gene interactions, Comparative Toxicogenomics Database
Organism: organism not stated

The compound results in decreased activity of protein:
- KCNE1, KCNH2, KCNQ1 (PMID 18329740)
- CYP3A4 (PMID 16537817)
- THRB (PMID 18092857)

Interactions in context:
- the compound affects the reaction [CYP2C9 protein polymorphism results in decreased methylation of Naproxen] (PMID 16815961)
- CYP3A4 protein results in increased metabolism of the compound (PMID 11231118)

Effects on cell and tissue processes:
- the compound results in increased apoptotic process, in Pulmonary Alveoli, Epithelial Cells (PMID 17214612)

Compound: Amiodarone (MeSH D000638)
